anln (ZFIN:ZDB-GENE-030131-4486)
Organism: Danio rerio
Type: Gene Ontology causal activity model

Annotated activities:
- anln acts causally upstream of or within podocyte development [PMID 24676636]
- anln acts causally upstream of or within asymmetric cell division [PMID 25655700]
- anln acts causally upstream of or within glomerular basement membrane development [PMID 24676636]
- anln acts causally upstream of or within glomerular filtration [PMID 24676636]